Curated chemical-gene interactions, Comparative Toxicogenomics Database
Organism: Mus musculus

Interactions in context:
- the compound inhibits the reaction [Dextran Sulfate results in decreased expression of HMOX1 mRNA] (PMID 30142311)
- the compound inhibits the reaction [Dextran Sulfate results in decreased expression of HMOX1 protein] (PMID 30142311)
- the compound inhibits the reaction [Dextran Sulfate results in increased expression of IL6 mRNA] (PMID 30142311)
- the compound inhibits the reaction [Dextran Sulfate results in increased expression of IL6 protein] (PMID 30142311)
- the compound inhibits the reaction [Dextran Sulfate results in increased activity of MPO protein] (PMID 30142311)
- the compound inhibits the reaction [Dextran Sulfate results in decreased expression of NFE2L2 protein] (PMID 30142311)
- the compound inhibits the reaction [Dextran Sulfate results in increased expression of NOS2 mRNA] (PMID 30142311)
- the compound inhibits the reaction [Dextran Sulfate results in increased expression of NOS2 protein] (PMID 30142311)
- the compound inhibits the reaction [Dextran Sulfate results in increased phosphorylation of PLA2G4A protein] (PMID 30142311)
- the compound inhibits the reaction [Dextran Sulfate results in increased expression of PTGS2 mRNA] (PMID 30142311)
- the compound inhibits the reaction [Dextran Sulfate results in increased expression of PTGS2 protein] (PMID 30142311)
- the compound inhibits the reaction [Dextran Sulfate results in increased expression of RELA protein] (PMID 30142311)
- the compound inhibits the reaction [Dextran Sulfate results in increased expression of TNF mRNA] (PMID 30142311)
- the compound inhibits the reaction [Dextran Sulfate results in increased expression of TNF protein] (PMID 30142311)

Effects on cell and tissue processes:
- the compound inhibits the reaction [Dextran Sulfate results in increased leukocyte migration involved in inflammatory response], in Colon (PMID 30142311)

Compound: tussilagone (MeSH C054337)
